Ortholog: lipopolysaccharide exporter
KEGG ortholog K16695
Symbol: wzxC

Genes in model organisms:
* Escherichia coli K-12 MG1655: wzxC
